Organism: Tolumonas auensis (strain DSM 9187 / NBRC 110442 / TA 4)

Sub-pathway: dimethylallyl diphosphate from (2E)-4-hydroxy-3-methylbutenyl diphosphate
Step 1 of 1: 4-hydroxy-3-methylbut-2-enyl diphosphate reductase, gene ispH (Tola_2952), UniProt C4LD10, EC 1.17.7.4
  isopentenyl diphosphate + 2 oxidized [2Fe-2S]-[ferredoxin] + H2O = (2E)-4-hydroxy-3-methylbut-2-enyl diphosphate + 2 reduced [2Fe-2S]-[ferredoxin] + 2 H(+) [RHEA:24488]
  dimethylallyl diphosphate + 2 oxidized [2Fe-2S]-[ferredoxin] + H2O = (2E)-4-hydroxy-3-methylbut-2-enyl diphosphate + 2 reduced [2Fe-2S]-[ferredoxin] + 2 H(+) [RHEA:24825]
  Cofactors: [4Fe-4S] cluster
  Evidence for the pathway: by sequence model

Pathway: dimethylallyl diphosphate biosynthesis (isoprenoid biosynthesis) in Tolumonas auensis (strain DSM 9187 / NBRC 110442 / TA 4).
